Regulon: CtsR regulon
Species: Staphylococcus epidermidis ATCC 12228
Database: RegPrecise 3
Biological process: Heat shock response
Effector: Heat shock
Regulator family: CtsR
Regulator locus tag: SE0284
Regulog: CtsR - Staphylococcaceae
Regulator type: Transcription factor
Regulation mode: repressor
Size: 13 genes in 6 operons
Method: comparative genomics reconstruction; positions are relative to the first gene's start codon

Regulated operons:
- SA1838. Site: AATCAAAATTGGTCAAT at -105 (score 5.1). Genes: SA1838 (SE1631): hypothetical protein.
- hrcA-grpE-dnaK-dnaJ. Site: ATTGACTTACTTTGACC at -73 (score 5.7). Genes: hrcA (SE1269): heat-inducible transcriptional repressor HrcA; grpE (SE1268): heat shock molecular chaperone protein GrpE; dnaK (SE1267): chaperone protein DnaK; dnaJ (SE1266): chaperone protein DnaJ.
- groES-groEL. Site: ATTGACCAATTTTGATT at -87 (score 5.4). Genes: groES (SE1630): GroES protein; groEL (SE1629): GroEL protein.
- ctsR-SA0481-SA0482-clpC. Sites: GGTCAAAGATGGTCATA at -56 (score 5.6); AGTCAAAGAAGGTCAAA at -33 (score 6.1). Genes: ctsR (SE0284): transcriptional regulator CtsR; SA0481 (SE0285): UvrB/UvrC domain protein; SA0482 (SE0286): putative ATP:guanido phosphotransferase; clpC (SE0287): putative stress response-related Clp ATPas.
- clpP. Site: TTTGACCATTTTTGACT at -63 (score 5.9). Genes: clpP (SE0551): ATP-dependent protease proteolytic subunit ClpP.
- clpB. Site: GGTCAAAGAAAGTCAAA at -72 (score 6.1). Genes: clpB (SE0674): clpB protein.
